Pathway figure: SASP regulation
Paper: Cancer and Aging - the Inflammatory Connection. Adar Zinger, et al. Aging Dis. 2017 Oct;8(5):611-627. PMC5614325, Figure 2
Text mining of the figure suggests these Homo sapiens genes: ATM, NOTCH1, BRD4, MTOR

Caption: SASP is under a regulation of multifactorial singaling networks. The DDR effectors NBS1, ATM and CHK2 upregulate SASP. Importantly, p53 is a negative regulator of SASP and serves to restrain it upon DDR activation. mTOR positively regulates SASP via activation of the MAPK p38 pathway, and upregulation of IL-1α. Chromatin reorganization in senescent cells involves newly activated super enhancer (SE) elements. BRD4 is recruited to the SE and participate in the regulation of key SASP genes. NOTCH1 was indentified as a modulator of SASP composition in oncogene-induced senescent cells.
